Rbp7 (MGI:MGI:1890409)
GO-CAM causal activity model. Organism: Mus musculus.

Annotated activities:
- Rbp7 has retinoid binding [direct assay: PMID 11022035]